MNXR102490: Phosphoenolpyruvate:Pi antiporter, chloroplast

Reaction: phosphoenolpyruvate (MNXM73) [side 1] + phosphate (MNXM9) [side 2] = phosphoenolpyruvate (MNXM73) [side 2] + phosphate (MNXM9) [side 1]
Mass and charge balanced. Transport between compartments.

The same reaction in each source database:
- BiGG PEPPIth (Phosphoenolpyruvate:Pi antiporter, chloroplast): Phosphate [cytosol] + Phosphoenolpyruvate [chloroplast] = Phosphoenolpyruvate [cytosol] + Phosphate [chloroplast]
- BiGG PEPt6pp (Phosphoenolpyruvate phosphate antiporter periplasm): Phosphoenolpyruvate [cytosol] + Phosphate [periplasm] = Phosphate [cytosol] + Phosphoenolpyruvate [periplasm]
- BiGG PPTPt_x (Phosphoenolpyruvate: Pi antiporter, vacuole(peroxisome)): Phosphate [cytosol] + Phosphoenolpyruvate [peroxisome] = Phosphoenolpyruvate [cytosol] + Phosphate [peroxisome]
- ModelSEED rxn30513 (Phosphoenolpyruvate transport via phosphate antiport; PEPt-6): Phosphate [inside] + Phosphoenolpyruvate [outside] = Phosphate [outside] + Phosphoenolpyruvate [inside]
- ModelSEED rxn34085 (JM_Cre_568; Phosphoenolpyruvate transport via phosphate antiport): Phosphate [inside] + Phosphoenolpyruvate [outside] = Phosphate [outside] + Phosphoenolpyruvate [inside]
